Pathway figure: Propofol on macrophage activation and function in diseases
Paper: Effects of propofol on macrophage activation and function in diseases. Shuyuan Yi, et al. Front Pharmacol. 2022;13:964771. PMC9428246, F2
Candidate Homo sapiens genes, from OCR of the figure and alias matching: ABCA1, FOXA2, APOM, SRC, GSK3B, TLR4, IL6, STAT1, NLRP3, IL13, HMGB1
Candidate Mus musculus genes, from OCR of the figure and alias matching: Abca1, Foxa2, Apom, Src, Il6, Stat1, Nlrp3, Il13, Hmgb1

Caption: Propofol regulation in macrophage phagocytosis, pyroptosis and production of inflammatory cytokines. High-dose propofol activates pro-caspase-1 via NLRP3 and AIM2 inflammasomes via the inflammasome adaptor ASC. Propofol-induced mitochondrial ROS may trigger the activation of NLRP3. The clinical dose of propofol inhibits pyroptosis by activating STRT1. Propofol inhibits pressure effects on macrophage phagocytosis by activating the GABAA receptor and inhibiting p130cas. Propofol reduces microglial production of MFG-E8 and inhibits cellular phagocytosis using the MFG-E8-dependent SRC-AMPK pathway. Propofol inhibits the ROS-mediated AKT and NF-κB pathways. Propofol also inhibits MAPK/ERK, the upstream regulator of NF-κB. Dissociated NK-κB is transferred to the cytoplasm and further induces the release of HMGB1, which inhibits the production of pro-inflammatory factors. Propofol inhibits the release of inflammatory factors via apoM in an HNF-α- and Fox2-dependent manner. Through the expression of lncRNA LOC286367, the expression of ABCA1 inhibits the release of pro-inflammatory factors, and the inhibitory effect of propofol on LPS-activated TLR4 may be related to its down-regulation of miR-155 expression. Propofol also inhibits the expression of HIF-1α and GLUT1, which results in a decrease in ATP cytosolic accumulation and lactic acid accumulation. By regulating these signaling pathways and related molecules, propofol may play an anti-inflammatory role by inhibiting the secretion of inflammatory factors.
